Reaction: beta-L-Arabinose <-> alpha-L-Arabinose (SABIO-RK)
MetaNetX Reaction: MNXR133975

Lactococcus lactis subsp. lactis: aldose 1-epimerase (EC 5.1.3.3). Source: Structural and kinetic studies of sugar binding to galactose mutarotase from Lactococcus lactis (PMID 12218067).
  - beta-L-Arabinose => alpha-L-Arabinose; rate law Michaelis-Menten; recombinant; pH 7.6, 25 °C; kcat/Km(beta-L-Arabinose) 1.72e+05 M^-1 s^-1, kcat 5500 ± 600 s^-1, Km(beta-L-Arabinose) 0.032 ± 0.009 M